Protein: Kcnma1 (potassium large conductance calcium-activated channel, subfamily M, alpha member 1)
Species: Mus musculus
Database: PhosphoSitePlus regulatory sites
Protein type: Channel, potassium; Endoplasmic reticulum; Membrane protein, integral; Membrane protein, multi-pass
UniProt: Q08460-2

Modified sites with a known effect (8):
- S692 phosphorylation: SNVKKYDsTGMFHWC | function: activity, induced | note: regulates NO/cGMP signaling | PMID 23407708
- S701 phosphorylation: GCRRPKMsIYKRMRR | function: intracellular localization; activity, inhibited; palmitoylation | note: regulation of STREX cell surface expression, inhibits palmitoylation | PMID 22084244
- S722 phosphorylation: GRSERDCsCMSGRVR | function: activity, induced | note: abolishes inhibition resulting from AMPK phosphorylation (of another site, presumably) | PMID 21209098
- Y831 phosphorylation: VFVGSIEyLKREWET | function: activity, induced | PMID 19887442
- S873 phosphorylation: HGMLRQPsITTGVNI | function: activity, induced | note: regulates NO/cGMP signaling | PMID 23407708
- S899 phosphorylation: HGMLRQPsITTGVNI | function: activity, induced | note: activation requires phosphorylation of the S899 site on each of the four subunits of the tetramer | PMID 15280542
- S938 phosphorylation: HGMLRQPsITTGVNI | function: activity, induced | note: Channel activation is dependent on S938 phosphorylation. | PMID 11244090
- S1112 phosphorylation: QSSSKKSsSVHSIPS | function: activity, induced | note: regulates NO/cGMP signaling | PMID 23407708
